Candidate Homo sapiens genes, from OCR of the figure and alias matching: MST1, NF2, LATS1, LATS2

Caption: Endodermal progenitors generate hepatocytes and cholangiocytes that surround the bile duct system in adult liver. The Hering canal cells give rise to bipotential oval cells, which are capable of generating both hepatocytes and cholangiocytes. Hepatocyte regeneration is responsible for liver growth after partial hepatectomy. The exposure of the adult liver to hepatotoxins induces the proliferation of oval cell, but hepatocytes are slow to respond or do not respond at all to toxic injury. (A) In the hepatocytes, MST1/2 is activated by proteolytic cleavage that resulted in the loss of the Sav1 interacting SARAH domain. Cleaved MST1/2 is required to phosphorylate Mob1, but SAV1 is not required for Hippo pathway activity. This facilitates YAP phosphorylation, resulting in cytoplasmic retention by 14-3-3 binding and degradation by ubiquitin-proteasome-dependent manner. LATS1/2 activity is unaffected by MST1/2 inactivation in hepatocytes. But loss of NF2 decreases LATS1/2 and YAP phosphorylation, suggesting that the existence of unknown kinase other than MST1/2. Additionally, RASSF family proteins seem to have a role in MST1/2 regulation. LATS1/2 might indirectly inhibit YAP by activating unidentified kinase distinct from MST1/2. (B) In the oval cells, MST1/2-regulated phosphorylation on YAP Ser127 is unaffected by Sav1 inactivation. However, Sav1 regulates YAP protein level and localization via as yet defined mechanisms. There are no clear links between MST1/2 and LATS1/2 activation in oval cells. The mechanism underlying the inactivation of YAP inhibits oval cell proliferation. However, the role of oval cells in liver regeneration remains controversial.
Paper: The Hippo signaling pathway in stem cell biology and cancer. Jung-Soon Mo, et al. EMBO Rep. 2014 Jun;15(6):642-656. PMC4197875, F3
Pathway figure: Hippo signaling pathway in stem cell biology and cancer
